Organism: Pseudomonas aeruginosa PAO1
Location: Cytoplasmic
General function: cellular protein metabolic process, protein catabolic process
Specific function: NADH dehydrogenase (ubiquinone) activity, leucyltransferase activity

Protein: leucyl/phenylalanyl-tRNA-protein transferase leucyltransferase (aat, PA2617)